DRD2 (Homo sapiens): relations recorded in PhosphoSitePlus

DRD2 has its phosphorylation controlled by CDK5 [PMID 24391960]; PRKCA [PMID 17869243].